A human gene variant entry

Variations
* mutations; OmimVar: 609631

Networks
* RLR signaling (nt06519)

Diseases
* Singleton-Merten syndrome (H01571)

The variant described above: RIGI mutation
KEGG variant 23586v1, Homo sapiens
Type: Gain of function
Gene: RIGI  antiviral innate immune response receptor RIG-I isoform 1

References
* Masumoto J et al. Molecular biology of autoinflammatory diseases. Inflamm Regen 41:33 (2021) PMID:34635190
* Manthiram K et al. The monogenic autoinflammatory diseases define new pathways in human innate immunity and inflammation. Nat Immunol 18:832-842 (2017) PMID:28722725
